Methylphosphonate Degradation

ModelSEED biochemistry holds 7 reactions in this class.

Broader classes: Phosphorus Compound Metabolism; Inorganic Nutrient Metabolism; Degradation/Utilization/Assimilation

Pathways whose reactions all fall in this class (2):
- methylphosphonate degradation I (5 reactions)
- methylphosphonate degradation II (6 reactions)